Pcsk6 (MGI:MGI:102897)
Organism: Mus musculus
Type: Gene Ontology causal activity model

Annotated activities:
- Pcsk6 acts causally upstream of or within zygotic determination of anterior/posterior axis, embryo (occurs in embryo) [PMID 10809672]
- Pcsk6 acts causally upstream of or within determination of left/right symmetry [PMID 10809672]
- Pcsk6 acts causally upstream of or within protein processing [PMID 23918928]